Reaction: 4'-hydroxy-rot-2'-enonate (MNXM10137) = (6aS,12aS)-9-hydroxy-2,3-dimethoxy-8-(3-methylbut-2-enyl)-6a,12a-dihydro-6H-[1]benzopyrano[3,4-b][1]benzopyran-12-one (MNXM6424)
Not balanced or not checked.

The same reaction in each source database:
- MetaCyc: rot-2'-enonate => 4'-hydroxy-rot-2'-enonate
- ModelSEED: rot-2'-enonate = 4'-hydroxy-rot-2'-enonate

Names: RXN-9059.c

Source identifiers: MetaCyc RXN-9059, ModelSEED rxn25336
MetaNetX MNXR122612
